Cytochrome c assembly in Bacillus cereus (strain ZK / E33L)

Class: Protein modification

Member: Thiol-disulfide oxidoreductase ResA, gene resA (BCE33L1355), UniProt Q63DQ8
  Location: Cell membrane; Single-pass type II membrane protein
  Function: Thiol-disulfide oxidoreductase which is required in disulfide reduction during c-type cytochrome synthesis. May accept reducing equivalents from CcdA, leading to breakage of disulfide bonds in apocytochrome c; following this reduction heme can be covalently attached.
  Evidence for the pathway: by sequence model
